indolylacetylinositol arabinosyltransferase
EC 2.4.2.34
Class: Transferases > Glycosyltransferases > Pentosyltransferases
Systematic name: UDP-L-arabinose:(indol-3-yl)acetyl-1D-myo-inositol L-arabinosyltransferase
Also called: arabinosylindolylacetylinositol synthase; UDP-L-arabinose:indol-3-ylacetyl-myo-inositol L-arabinosyltransferase; UDP-L-arabinose:(indol-3-yl)acetyl-myo-inositol L-arabinosyltransferase

Reaction
  UDP-L-arabinose + (indol-3-yl)acetyl-1D-myo-inositol = UDP + (indol-3-yl)acetyl-myo-inositol 3-L-arabinoside

Reactions in KEGG
  UDP-L-arabinose + Indole-3-acetyl-myo-inositol <=> UDP + Indol-3-ylacetyl-myo-inositol L-arabinoside (R04335)

Substrates
  UDP-L-arabinose; (indol-3-yl)acetyl-1D-myo-inositol

Products
  UDP; (indol-3-yl)acetyl-myo-inositol 3-L-arabinoside

Comment
  The position of acylation is indeterminate because of the ease of acyl transfer between hydroxy groups. For a diagram showing the biosynthesis of UDP-L-arabinose, click here.

History
  EC 2.4.2.34 created 1986, modified 2003

References
  Corcuera LJ and Bandurski RS. Biosynthesis of Indol-3-yl-acetyl-myo-inositol Arabinoside in Kernels of Zea mays L. Plant Physiol 70:1664-1666 (1982) PMID:16662740
